# IgE - Ig lambda 6 immunoglobulin complex, constant regions
Organism: Homo sapiens
Complex Portal accession: CPX-6973
Also called: IgA antibody complex
Assembly: Heterotetramer

Membrane-bound or secreted glycoprotein produced by B lymphocytes. In the recognition phase of humoral immunity, the membrane-bound immunoglobulins serve as receptors which, upon binding of a specific antigen, trigger the clonal expansion and differentiation of B lymphocytes into immunoglobulin-secreting plasma cells. Secreted immunoglobulins (also known as antibodies) mediate the effector phase of humoral immunity, which results in the elimination of bound antigens. IgE is associated with hypersensitivity, allergies and a response to parasitic worms. Binds with extremely high affinity to FcERI/MS4A2 (Q01362) which is expressed on mast cells, basophils, Langerhans cells and eosinophils, up-regulating the FceR on these cells.

Properties: Immunoglobulins consist of two heavy (H) and two light (L) chain subunits. All subunits both contain extracellular constant and variable domains; the variable domains are omitted from this entry as they are unique to each B cell. The antigen binding site is formed by three regions of sequence variability (the complementarity determining regions, or CDRs) of one heavy chain pairing with the three CDRs of its associated light chain. The variable domains are assembled by a process called V-(D)-J rearrangement and can then be subjected to somatic hypermutations which, after exposure to antigen and selection, allow affinity maturation for a particular antigen. Thus, each immunoglobulin has two antigen binding sites with remarkable affinity for a specific antigen.

Gene Ontology: plasma membrane (GO:0005886); adaptive immune response (GO:0002250); antigen binding (GO:0003823); immunoglobulin receptor binding (GO:0034987); B cell receptor signaling pathway (GO:0050853); extracellular space (GO:0005615); IgE immunoglobulin complex (GO:0071742)

Components:
1. IGHE (Immunoglobulin heavy constant epsilon, UniProt P01854), 2 copies
2. IGLC6 (Immunoglobulin lambda constant 6, UniProt P0CF74), 2 copies

Reactome: R-HSA-1591211
Evidence: biological system reconstruction evidence based on inference from background scientific knowledge used in manual assertion (ECO:0005547)
References: PMID 20176268